Kinase: Camk2b (calcium/calmodulin-dependent protein kinase II beta)
Organism: Rattus norvegicus
Source: PhosphoSitePlus kinase-substrate dataset
Notation: residue and position, then seven residues on each side, with modifiable residues in lower case

Substrates (15):
- Camk2a (calcium/calmodulin-dependent protein kinase II alpha): T286 sCMHRQEtVDCLkkF (in vitro); S314 MLAtRNFsGGKSGGN (in vitro); T253 DLINkMLtINPskRI in Pkinase (in vitro)
- Camk2b (calcium/calmodulin-dependent protein kinase II beta): S327 ttAPAtMstAAsGtt (in vitro); T400 EssDsTNttIEDEDA (in vitro); T287 sMMHRQEtVECLkkF (in vivo and in vitro); T307 LkGAILttMLAtRNF (in vitro); T382 AALEPQttVIHNPVD (in vitro); T254 NLINQMLtINPAkRI in Pkinase (in vitro); T334 stAAsGttMGLVEQA (in vitro); S371 AITsPkGsLPPAALE (in vivo and in vitro); T311 ILttMLAtRNFsVGR (in vitro); S363 TNsTkNSsAITsPkG (in vitro); T320 NFsVGRQttAPAtMs (in vitro); S343 GLVEQAksLLNkkAD (in vitro); S315 MLAtRNFsVGRQttA (in vitro); T381 PAALEPQttVIHNPV (in vitro); T401 ssDsTNttIEDEDAK (in vitro); T325 RQttAPAtMstAAsG (in vitro); T328 tAPAtMstAAsGttM (in vitro); S280 CQRstVAsMMHRQEt (in vitro); S331 AtMstAAsGttMGLV (in vivo and in vitro); T321 FsVGRQttAPAtMst (in vitro); T306 kLkGAILttMLAtRN (in vitro); T333 MstAAsGttMGLVEQ (in vitro); S397 GIKEssDsTNttIED (in vitro); S367 kNSsAITsPkGsLPP (in vitro); S358 GVkPQTNsTkNSsAI (in vitro)
- Cdc20 (cell division cycle 20): S51 RAANRSHsAGRTPGR (in vivo and in vitro)
- Dlgap1 (DLG associated protein 1): S389 YLKATQPsLTELTTL (in vitro); S691 KTSSKFQsVGVQVEE in GKAP (in vitro); S947 APLIRERsLESSQRQ in GKAP (in vitro)
- Dlgap2 (DLG associated protein 2): S1012 FPITREKsLDLPDRQ in GKAP (in vitro)
- Dlgap3 (DLG associated protein 3): S930 GVPVKERsLDsVDRQ in GKAP (in vitro)
- Gabbr1 (gamma-aminobutyric acid type B receptor subunit 1): S898 ITRGEWQsETQDtMK (in vivo, human kinase)
- Gsk3a (glycogen synthase kinase 3 alpha): S21 SGRARtssFAEPGGG (in vivo); S21 SGRARtssFAEPGGG (in vitro, human kinase)
- Gsk3b (glycogen synthase kinase 3 beta): S9 SGRPRTTsFAESCKP (in vivo); S9 SGRPRTTsFAESCKP (in vitro, human kinase)
- Lrrc7 (leucine rich repeat containing 7): S1392 IQTKGQRsMDGYPEQ (in vitro); T827 PLELEQstHRHtPET (in vitro); S826 VPLELEQstHRHtPE (in vitro)
- Ppp1r9b (protein phosphatase 1, regulatory subunit 9B): S100 LsLPRAssLNENVDH (in vitro); S99 RLsLPRAssLNENVD (in vitro)
- Prkaa1 (protein kinase AMP-activated catalytic subunit alpha 1): T183 SDGEFLRtsCGSPNY in Pkinase (in vivo)
- Shank1 (SH3 and multiple ankyrin repeat domains 1): S783 RLPPPAIsLRSKSMT (in vitro)
- Shank3 (SH3 and multiple ankyrin repeat domains 3): S1511 QLNKDTRsLGEEPVG (in vitro); S694 TLTLRSKsMTAELEE (in vitro)
- Syngap1 (synaptic Ras GTPase activating protein 1): S1118 kEGsIGGsGGsGGGG in DUF3498 (in vitro); S1121 sIGGsGGsGGGGGGG in DUF3498 (in vitro); S766 MMRDLNssIDLQSFM in DUF3498 (in vitro); S1073 PPLQRGKsQQLTVsA in DUF3498 (in vitro); S765 yMMRDLNssIDLQSF in DUF3498 (in vitro); S1114 QsLSkEGsIGGsGGs in DUF3498 (in vitro)
